TECTB: pathway-derived functional interactions
Reactome functional interaction network. Organism: Homo sapiens.

- TECTB is acted on by [catalysis] GPLD1.